# M2_polarization
Type: phenotype
Organism: Homo sapiens
Identifier: SIGNOR-PH55

Targets:
- M2_polarization (phenotype) increases the expression of IL10 (indirect). PMID 22933625
- M2_polarization (phenotype) up-regulates IL10 (indirect). PMID 32454942
- M2_polarization (phenotype) up-regulates IL4 (indirect). PMID 32454942
- M2_polarization (phenotype) up-regulates TGFb (protein family) (indirect). PMID 32454942